AMP biosynthesis via de novo pathway in Alcanivorax borkumensis (strain ATCC 700651 / DSM 11573 / NCIMB 13689 / SK2)

Class: Purine metabolism

Sub-pathway: AMP from IMP
Step 1 of 2: Adenylosuccinate synthetase, gene purA (ABO_2197), UniProt Q0VMF3, EC 6.3.4.4
  IMP + L-aspartate + GTP = N(6)-(1,2-dicarboxyethyl)-AMP + GDP + phosphate + 2 H(+) [RHEA:15753]
  Cofactors: Mg(2+)
  Location: Cytoplasm
  Function: Plays an important role in the de novo pathway of purine nucleotide biosynthesis. Catalyzes the first committed step in the biosynthesis of AMP from IMP.
  Evidence for the pathway: by sequence model
